Prostatic acid phosphatase complex
Organism: Homo sapiens
Complex Portal accession: CPX-120
Also called: PAP complex
Assembly: Homodimer

Dephosphorylates orthophosphate monoesters and phosphorylated proteins, primaryly on tyrosine. Optimal activity in acidic environment (pH 4-6). Prediminantly expressed in and secreted from prostate but also found in many other tissues at lower concentration. TM-PAP splice variant is membrane bound. Modulates nociception at the dorsal root ganglia.

Properties: Forms homodimer at physiological concentration and can form tetramers at higher concentrations. Residues Arg-11, His-12 and Asp-258 are essential for catalytic activity.

Gene Ontology: phosphatidylinositol phosphate phosphatase activity (GO:0052866); acid phosphatase activity (GO:0003993); phosphatase activity (GO:0016791); acid phosphatase complex (GO:1904097); phosphatidylinositol phosphate phosphatase complex (GO:1904144)

Components:
ACP3 processed chain (Prostatic acid phosphatase, UniProt P15309-PRO_0000023963), 2 copies

Disease: Biomarker of prostate cancer through dephosphorylation of ERBB2 and deactivation of MAPK-mediated signaling.; Forms amyloid fibrils in semen that capture HIV virions and enhance infectious titre of HIV.; Loss of PAP results in accumulation of extracellular AMP leading to heart defects.; Loss of PAP leads to deficiant neurotransmission through lack of interaction with SNARE-associated protein snapin.
EC: 3.1.3.2
Rhea reactions: RHEA:15017
PDB structures: 1nd5, 1nd6, 1cvi, 2hpa, 8xj4
EMDB maps: EMD-38393
Evidence: physical interaction evidence used in manual assertion (ECO:0000353); intact:EBI-1568818
References: PMID 24009853, PMID 38341922